Regulated entity: CIB1
Type: protein
Organism: Homo sapiens
Identifier: Q99828
Protein name: Calcium and integrin-binding protein 1

Curated causal relations that act on it:
RAC3 (Ras-related C3 botulinum toxin substrate 3) up-regulates the activity of CIB1 by binding.
  Evidence (PMID 11756406; Cricetulus griseus, CHO cell): We here report that CIB, a protein that binds to the alpha(IIb)beta(3) fibrinogen receptor, interacts exclusively with activated (V12) Rac3 but not Rac1 or Rac2. Binding of V12Rac3 to CIB was mediated by the C-terminal end of Rac3 and by Rac3 membrane localization

STUB1 (E3 ubiquitin-protein ligase CHIP) down-regulates the quantity of CIB1 by ubiquitination.
  Evidence (PMID 33082516; Homo sapiens): All those were suggesting that CHIP promotes CIB1 ubiquitination via the Lys 48 residue of ubiquitin. K10 and K65 were the Lysine (K) residues for CHIP mediated CIB1 degradation.